Organism: Mus musculus
Source: miRTarBase
Content: experimentally tested microRNA to target interactions; genes are those of the organism named

Weak evidence from HITS-CLIP聽, PMID 24038734 (3):
- Serpine1 (serine (or cysteine) peptidase inhibitor, clade E, member 1)
- Cd59a (CD59a antigen)
- Slc38a5 (solute carrier family 38, member 5)

microRNA: hsa-miR-6829-3p
